Caption: (A) Localization of pMtIRE-gusA expression in wild-type nodulated roots. Composite M. truncatula plants with transgenic roots were grown in the presence of S. meliloti and stained with X-Gluc (blue) for the localization of MtIRE promoter activity. The arrow points to the X-Gluc staining in the proximal side of zone II in a 15 dpi nodule. The arrowhead points to root hairs in which no staining was observed. Bar = 100 µM. (B) Phospholipid signaling pathway that may activate MtIRE protein's presumed kinase activity.
Paper: The AGC Kinase MtIRE. Catalina I Pislariu, et al. Plant Signal Behav. 2007 Jul-Aug;2(4):314-316. PMC2634162, F1
Pathway figure: The AGC Kinase MtIRE
